Relations of Homo sapiens AURKA in Comparative Toxicogenomics Database, through Pathway Commons
This database curates links between chemicals and genes. Its gene-to-gene pairs are inferred by rule, often only because both genes are linked to the same chemical, so the cited papers may not show a direct effect.

AURKA changes the state of NFKBIA [PMID 7479976, 7739562, 7796813, 7878466, 8550590, 8649784 and 110 more].
AURKA has its expression controlled by CFL1 [PMID 28499611]; CYP3A4 [PMID 33884520]; E2F1 [PMID 23174854]; ESR1 [PMID 18310284]; ESR2 [PMID 18310284]; NAT10 [PMID 35877022]; NOG [PMID 27188386]; TP53.
AURKA is affected by (-)-epigallocatechin 3-gallate [PMID 22079256]; 17beta-estradiol [PMID 16474171, 16514628, 17268063, 19167446, 20106945, 25210133 and 1 more]; 2,2',4,4'-Tetrabromodiphenyl ether [PMID 30796839]; 2,3,7,8-tetrachlorodibenzodioxine [PMID 21802500, 33387578, 34747641]; 2,3-dimethoxynaphthalene-1,4-dione [PMID 19031421]; 2,4-dibromophenyl 2,4,6-tribromophenyl ether [PMID 30796839]; 2-methylcholine [PMID 21179406]; 2-palmitoylglycerol [PMID 37199045]; 4,4'-sulfonyldiphenol [PMID 27685785]; 5-azacytidine [PMID 18720364]; 5-fluorouracil [PMID 15205334, 16557594, 16709241, 17039268, 19272435]; Arsenic [PMID 23174854, 33047385]; Arsenic Trioxide [PMID 16338065]; CGP 52608 [PMID 28238834]; Copper [PMID 20971185]; Dasatinib [PMID 20579391]; Enterolactone [PMID 19167446]; N-Nitrosopyrrolidine [PMID 32234424]; N-benzyloxycarbonyl-L-leucyl-L-leucyl-L-leucinal [PMID 24976383]; N-methyl-N-nitrosourea [PMID 27233451]; O-methyleugenol [PMID 26011634, 32234424]; Resveratrol [PMID 19167446]; S-(1,2-dichlorovinyl)-L-cysteine [PMID 35811015]; Silver [PMID 28499611]; Vincristine [PMID 17374387].
AURKA is affected by Zinc deficiency [PMID 22171008]; acetylsalicylic acid [PMID 11906190]; acrolein [PMID 32699268]; afimoxifene [PMID 16514628]; aflatoxin B1 [PMID 20106945, 32234424]; all-trans-retinoic acid [PMID 33167477]; alpha-pinene [PMID 32699268]; aristolochic acid A [PMID 33212167]; azathioprine [PMID 22623647]; azoxystrobin [PMID 33512557]; belinostat [PMID 19606018]; benzo[a]pyrene [PMID 19770486, 21632981, 21802500, 22228805, 26238291, 29126329 and 1 more]; benzo[a]pyrene diol epoxide I [PMID 19150397, 20018196, 20382639]; bis(2-chloroethyl) sulfide [PMID 25102026]; bis(2-ethylhexyl) phthalate [PMID 31163220]; bisphenol A [PMID 16474171, 17268063, 21786754, 22576693, 25181051, 26320837 and 6 more]; cadmium atom [PMID 21120746]; calcitriol [PMID 21592394]; cobalt dichloride [PMID 19320972, 19376846]; copper(II) oxide [PMID 22077320]; copper(II) sulfate [PMID 19549813]; coumestrol [PMID 18310284, 19167446]; curcumin [PMID 26409325]; cyclosporin A [PMID 19159671, 20106945, 21632981, 25562108, 27989131]; daunorubicin [PMID 23872705].
AURKA is affected by deguelin [PMID 33512557]; diallyl trisulfide [PMID 34995734]; dioxygen [PMID 26516004]; dorsomorphin [PMID 27188386]; doxorubicin [PMID 15205334, 26320837, 29803840]; felodipine; fenpyroximate [PMID 33512557]; folic acid [PMID 24657277]; formaldehyde [PMID 23649840]; fulvestrant [PMID 16514628]; genistein [PMID 16474171]; gossypin; hydrogen peroxide [PMID 20044591]; leflunomide [PMID 28988120]; lipopolysaccharide [PMID 35811015]; lucanthone [PMID 21148553]; methotrexate [PMID 24657277]; methyl methanesulfonate [PMID 23649840, 26011545]; nickel atom [PMID 19031421]; nocodazole [PMID 24976383]; oxaliplatin [PMID 17762391]; ozone [PMID 32699268]; p-chloromercuribenzoic acid [PMID 26272509, 27188386]; paclitaxel [PMID 17374387, 34272796]; palbociclib [PMID 22869556].
AURKA is affected by paracetamol [PMID 26690555, 29067470, 33387578]; perfluorononanoic acid [PMID 32588087]; phenethyl isothiocyanate [PMID 26678675]; phenylmercury acetate [PMID 26272509, 27188386]; phorbol 13-acetate 12-myristate [PMID 19031421]; piroxicam [PMID 21858171]; polychlorobiphenyl [PMID 16474171]; potassium chromate [PMID 22079256]; progesterone [PMID 12124350, 16888808, 21795739, 23012394]; pyrimidines [PMID 25281741]; quercetin [PMID 21632981]; quinazolines [PMID 25281741]; raloxifene hydrochloride [PMID 16514628]; ribonucleotide; rigosertib [PMID 25580850]; rotenone [PMID 33512557]; silver(1+) nitrate [PMID 28499611]; simvastatin [PMID 17428261]; sodium arsenite [PMID 27106762, 29301061]; sulforaphane [PMID 31838189]; sulindac [PMID 11906190]; sulindac sulfide [PMID 12734198]; sunitinib [PMID 31533062]; tebufenpyrad [PMID 33512557]; testosterone [PMID 21592394].
AURKA is affected by thalidomide [PMID 18720364]; trichostatin A [PMID 19606018, 28542535]; triclosan [PMID 30510588]; tunicamycin [PMID 22378314, 29453283]; valproic acid [PMID 21427059, 22083351, 23179753, 28001369]; volatile organic compound [PMID 32699268].
AURKA is in a complex with RORA; TPX2.